Causal activity model. Organism: Schizosaccharomyces pombe.

1. activity of tom5 (part of TOM complex) [no data found: GO_REF:0000015]
   occurs in: mitochondrial outer membrane [GO_REF:0000111]
   part of: protein import into mitochondrial matrix [GO_REF:0000024]
   is constitutively upstream of step 8 (tom40 transmembrane protein transporter activity); step 7 (tom22 signal sequence receptor activity)

2. activity of tom6 (part of TOM complex) [no data found: GO_REF:0000015]
   occurs in: mitochondrial outer membrane [GO_REF:0000111]
   part of: protein import into mitochondrial matrix [GO_REF:0000024]
   is constitutively upstream of step 8 (tom40 transmembrane protein transporter activity) [no data found: GO_REF:0000015]; step 7 (tom22 signal sequence receptor activity) [no data found: GO_REF:0000015]

3. protein complex scaffold activity, enabled by tim44 (part of PAM complex, Tim23 associated import motor) [biological aspect of ancestor: GO_REF:0000033]
   occurs in: mitochondrial matrix [GO_REF:0000111]
   part of: protein import into mitochondrial matrix [GO_REF:0000002, GO_REF:0000024, GO_REF:0000033]
   is constitutively upstream of step 18 (ssc1 ATP hydrolysis activity) [biological aspect of ancestor: GO_REF:0000033]; step 17 (tim23 transmembrane protein transporter activity) [biological aspect of ancestor: GO_REF:0000033]

4. activity of tom7 (part of TOM complex) [no data found: GO_REF:0000015]
   occurs in: mitochondrial outer membrane [GO_REF:0000033]
   part of: protein import into mitochondrial matrix [GO_REF:0000002, GO_REF:0000024, GO_REF:0000033]
   is constitutively upstream of step 8 (tom40 transmembrane protein transporter activity)

5. protein folding chaperone, enabled by hsp10 [sequence orthology: GO_REF:0000024]
   occurs in: mitochondrial matrix [GO_REF:0000033]
   part of: protein import into mitochondrial matrix [GO_REF:0000024]
   directly positively regulates (+) step 22 (mcp60 ATP-dependent protein folding chaperone)

6. mitochondrial signal sequence receptor activity, enabled by tom20 (part of TOM complex) [biological aspect of ancestor: GO_REF:0000033]
   occurs in: mitochondrial outer membrane [GO_REF:0000111]
   part of: protein import into mitochondrial matrix [GO_REF:0000002, GO_REF:0000024, GO_REF:0000033]
   provides input for step 7 (tom22 signal sequence receptor activity) [biological aspect of ancestor: GO_REF:0000033]

7. signal sequence receptor activity, enabled by tom22 (part of TOM complex) [no data found, sequence orthology: GO_REF:0000015, GO_REF:0000024]
   occurs in: mitochondrial outer membrane [GO_REF:0000002]
   part of: protein import into mitochondrial matrix [GO_REF:0000033]
   provides input for step 8 (tom40 transmembrane protein transporter activity); step 9 (tim50 mitochondrial signal sequence receptor activity)

8. transmembrane protein transporter activity, enabled by tom40 (part of TOM complex) [biological aspect of ancestor, evidence: GO_REF:0000002, GO_REF:0000033]
   occurs in: mitochondrial outer membrane [GO_REF:0000002]
   part of: protein import into mitochondrial matrix [GO_REF:0000033]
   provides input for step 9 (tim50 mitochondrial signal sequence receptor activity) [biological aspect of ancestor, evidence: GO_REF:0000002, GO_REF:0000033]

9. mitochondrial signal sequence receptor activity, enabled by tim50 (part of TIM23 mitochondrial import inner membrane translocase complex) [sequence orthology: GO_REF:0000024]
   occurs in: mitochondrial matrix [GO_REF:0000111]
   part of: protein import into mitochondrial matrix [GO_REF:0000033]
   provides input for step 10 (tim17 transmembrane protein transporter activity) [sequence orthology: GO_REF:0000024]; step 17 (tim23 transmembrane protein transporter activity) [sequence orthology: GO_REF:0000024]

10. transmembrane protein transporter activity, enabled by tim17 (part of TIM23 mitochondrial import inner membrane translocase complex) [biological aspect of ancestor, evidence: GO_REF:0000002, GO_REF:0000033]
   occurs in: mitochondrial inner membrane [GO_REF:0000111]
   part of: protein import into mitochondrial matrix [GO_REF:0000002, GO_REF:0000024, GO_REF:0000033]
   provides input for step 18 (ssc1 ATP hydrolysis activity) [biological aspect of ancestor, evidence: GO_REF:0000002, GO_REF:0000033]

11. adenyl-nucleotide exchange factor activity, enabled by mge1 (part of PAM complex, Tim23 associated import motor) [biological aspect of ancestor, evidence: GO_REF:0000002, GO_REF:0000033]
   occurs in: mitochondrial matrix [GO_REF:0000111]
   part of: protein import into mitochondrial matrix [GO_REF:0000024, GO_REF:0000033]
   directly positively regulates (+) step 18 (ssc1 ATP hydrolysis activity) [biological aspect of ancestor, evidence: GO_REF:0000002, GO_REF:0000033]

12. activity of pam17 (part of TIM23 mitochondrial import inner membrane translocase complex) [no data found: GO_REF:0000015]
   occurs in: mitochondrial inner membrane [GO_REF:0000111]
   part of: protein import into mitochondrial matrix [GO_REF:0000024, GO_REF:0000033]
   directly positively regulates (+) step 17 (tim23 transmembrane protein transporter activity) [no data found: GO_REF:0000015]

13. protein translocation chaperone activity, enabled by pam16 (part of PAM complex, Tim23 associated import motor) [sequence orthology: GO_REF:0000024]
   occurs in: mitochondrial matrix [GO_REF:0000111]
   part of: protein import into mitochondrial matrix [GO_REF:0000002, GO_REF:0000024, GO_REF:0000033]
   directly negatively regulates (-) step 14 (pam18 ATPase activator activity) [no data found: GO_REF:0000015]

14. ATPase activator activity, enabled by pam18 (part of PAM complex, Tim23 associated import motor) [biological aspect of ancestor: GO_REF:0000033]
   occurs in: mitochondrial matrix [GO_REF:0000111]
   part of: protein import into mitochondrial matrix [GO_REF:0000024, GO_REF:0000033]
   directly positively regulates (+) step 18 (ssc1 ATP hydrolysis activity) [biological aspect of ancestor: GO_REF:0000033]

15. activity of zim17 [no data found: GO_REF:0000015]
   occurs in: mitochondrial matrix [GO_REF:0000024]
   part of: protein import into mitochondrial matrix [GO_REF:0000024, GO_REF:0000033]
   is constitutively upstream of step 18 (ssc1 ATP hydrolysis activity) [biological aspect of ancestor: GO_REF:0000033]

16. activity of mgr2 (part of TIM23 mitochondrial import inner membrane translocase complex) [no data found: GO_REF:0000015]
   occurs in: mitochondrial inner membrane [GO_REF:0000111]
   part of: protein import into mitochondrial matrix [GO_REF:0000024, GO_REF:0000033]
   is constitutively upstream of step 17 (tim23 transmembrane protein transporter activity) [no data found: GO_REF:0000015]

17. transmembrane protein transporter activity, enabled by tim23 (part of TIM23 mitochondrial import inner membrane translocase complex) [biological aspect of ancestor, evidence: GO_REF:0000002, GO_REF:0000033]
   occurs in: mitochondrial inner membrane [GO_REF:0000111]
   part of: protein import into mitochondrial matrix [GO_REF:0000002, GO_REF:0000024, GO_REF:0000033]
   provides input for step 18 (ssc1 ATP hydrolysis activity) [biological aspect of ancestor, evidence: GO_REF:0000002, GO_REF:0000033]

18. ATP hydrolysis activity, enabled by ssc1 (part of PAM complex, Tim23 associated import motor) [biological aspect of ancestor: GO_REF:0000033]
   occurs in: mitochondrial matrix [GO_REF:0000111]
   part of: protein import into mitochondrial matrix [PMID 1923816]
   provides input for step 20 (mas1 signal peptidase activity) [biological aspect of ancestor: GO_REF:0000033]

19. peptidase activator activity, enabled by mas2 (part of mitochondrial processing peptidase complex) [curator inference: GO_REF:0000111]
   occurs in: mitochondrial matrix [GO_REF:0000111]
   part of: mitochondrial protein processing [GO_REF:0000024]
   directly positively regulates (+) step 20 (mas1 signal peptidase activity) [curator inference: GO_REF:0000111]

20. signal peptidase activity, enabled by mas1 (part of mitochondrial processing peptidase complex) [sequence similarity: GO_REF:0000024]
   occurs in: mitochondrial matrix [GO_REF:0000111]
   part of: mitochondrial protein processing [GO_REF:0000024]
   provides input for step 24 (oct1 metalloendopeptidase activity) [sequence similarity: GO_REF:0000024]; step 23 (icp55 metalloaminopeptidase activity) [sequence similarity: GO_REF:0000024]; step 22 (mcp60 ATP-dependent protein folding chaperone) [sequence similarity: GO_REF:0000024]; step 25 (cym1 metalloendopeptidase activity) [sequence similarity: GO_REF:0000024]; step 21 (rbd1 serine-type endopeptidase activity) [sequence similarity: GO_REF:0000024]

21. serine-type endopeptidase activity, enabled by rbd1 [biological aspect of ancestor, evidence: GO_REF:0000002, GO_REF:0000033]
   input: msp1 [PMID 20621843]
   occurs in: mitochondrial inner membrane [GO_REF:0000024, GO_REF:0000033]
   part of: mitochondrial protein processing [GO_REF:0000111]

22. ATP-dependent protein folding chaperone, enabled by mcp60 [evidence: GO_REF:0000002]
   input: mrpl32; mrpl35; atp1; atp2; kgd1; kgd2; arg3; aco1; aco2; ilv3; idh1
   occurs in: mitochondrial matrix [GO_REF:0000033, PMID 22139357]
   part of: protein import into mitochondrial matrix [GO_REF:0000024]

23. metalloaminopeptidase activity, enabled by icp55 [evidence: GO_REF:0000002]
   input: mrpl35
   occurs in: mitochondrial matrix [PMID 22495024]
   part of: mitochondrial protein processing [GO_REF:0000024]

24. metalloendopeptidase activity, enabled by oct1 [biological aspect of ancestor, evidence: GO_REF:0000003, GO_REF:0000033]
   input: cox4; mdj1; mdh1; sdh1; lsc1; idh2; ilv5; rip1; sdh4; mdh1; mrp21; mrps28; rim1; tuf1; pah2
   occurs in: mitochondrial matrix [GO_REF:0000024]
   part of: mitochondrial protein processing [GO_REF:0000024]
   provides input for step 25 (cym1 metalloendopeptidase activity) [biological aspect of ancestor, evidence: GO_REF:0000003, GO_REF:0000033]

25. metalloendopeptidase activity, enabled by cym1 [biological aspect of ancestor: GO_REF:0000033]
   occurs in: mitochondrial matrix [GO_REF:0000033]
   part of: peptide catabolic process [GO_REF:0000024]

Gene products: aco1, aco2, arg3, atp1, atp2, cox4, cym1, hsp10, icp55, idh1, idh2, ilv3, ilv5, kgd1, kgd2, lsc1, mas1, mas2, mcp60, mdh1, mdj1, mge1, mgr2, mrp21, mrpl32, mrpl35, mrps28, msp1, oct1, pah2, pam16, pam17, pam18, rbd1, rim1, rip1, sdh1, sdh4, ssc1, tim17, tim23, tim44, tim50, tom20, tom22, tom40, tom5, tom6, tom7, tuf1, zim17

Model: protein import into mitochondrial matrix (GO:0030150)